Streptozocin
Gallus gallus, Comparative Toxicogenomics Database, MeSH D013311

Streptozocin results in decreased expression of protein:
- INS (PMID 38037266)

Streptozocin results in increased expression of protein:
- VEGFA (PMID 38037266)

Interactions in context:
- Vitamin K 1 inhibits the reaction [Streptozocin results in decreased expression of INS protein] (PMID 38037266)
- Vitamin K 1 inhibits the reaction [Streptozocin results in increased expression of VEGFA protein] (PMID 38037266)

Effects on cell and tissue processes:
- NTN1 protein inhibits the reaction [Streptozocin results in increased arginase activity], in Aorta (PMID 29059224)
- Streptozocin affects glucose metabolic process, in Embryo, Nonmammalian (PMID 38037266)
- [Streptozocin affects glucose metabolic process] which results in increased abundance of Glucose, in Embryo, Nonmammalian (PMID 38037266)
- NTN1 protein inhibits the reaction [Streptozocin results in increased lipid catabolic process], in Aorta (PMID 29059224)
- Streptozocin results in increased lipid oxidation, in Embryo, Nonmammalian (PMID 38037266)
- [Streptozocin results in increased lipid oxidation] which results in increased abundance of Malondialdehyde, in Embryo, Nonmammalian (PMID 38037266)
- Vitamin K 1 inhibits the reaction [[Streptozocin results in increased lipid oxidation] which results in increased abundance of Malondialdehyde], in Embryo, Nonmammalian (PMID 38037266)
- Streptozocin inhibits the reaction [NTN1 protein results in increased nitric oxide biosynthetic process], in Aorta (PMID 29059224)
- NTN1 protein inhibits the reaction [Streptozocin results in increased protein nitrosylation], in Aorta (PMID 29059224)
- NTN1 protein inhibits the reaction [Streptozocin results in increased superoxide anion generation], in Aorta (PMID 29059224)
- NTN1 protein inhibits the reaction [Streptozocin inhibits the reaction [Acetylcholine inhibits the reaction [Phenylephrine results in increased vasoconstriction]]], in Aorta, Endothelial Cells (PMID 29059224)
- NTN1 protein inhibits the reaction [Streptozocin promotes the reaction [Phenylephrine results in increased vasoconstriction]], in Aorta, Endothelial Cells (PMID 29059224)
